Reaction catalysed:
- cholest-4-en-3-one + A + H2O = 25-hydroxycholest-4-en-3-one + AH2
Rhea reactions: cholest-4-en-3-one + A + H2O = 25-hydroxycholest-4-en-3-one + AH2 (RHEA:65616); cholest-1,4-dien-3-one + A + H2O = 25-hydroxycholest-1,4-dien-3-one + AH2 (RHEA:65656); calciol + A + H2O = calcidiol + AH2 (RHEA:65660); cholest-4,6-dien-3-one + A + H2O = 25-hydroxycholest-4,6-dien-3-one + AH2 (RHEA:66536); 7-dehydrocholesterol + A + H2O = cholesta-5,7-dien-3beta,25-diol + AH2 (RHEA:66540); 3-oxocholestane + A + H2O = 25-hydroxy 3-oxocholestane + AH2 (RHEA:66584)

This is EC 1.17.99.10, steroid C-25 hydroxylase.
Other names: cholesterol C-25 dehydrogenase; steroid C-25 dehydrogenase
Class: Oxidoreductases (EC 1.-.-.-) > Acting on CH or CH2 groups (EC 1.17.-.-) > With other acceptors (EC 1.17.99.-)
Comments:
- The enzyme, characterized from the bacterium Sterolibacterium denitrificans, participates in the anaerobic degradation of cholesterol.
- The enzyme can accept several substrates including vitamin D3.
- The enzyme contains a bis(guanylyl molybdopterin) cofactor, five [Fe-S] clusters, and one heme b. cf. EC 1.14.99.38.
